A drug

Properties:
- Formula: C9H12N2O5S
- Exact mass: 260.0467
- Mol weight: 260.27

Efficacy:
- Antineoplastic, Antimetabolite

Targets:
- IMPDH

Pathways of the targets:
- Purine metabolism (hsa00230)

Name of this drug: Tiazofurin (USAN)
KEGG drug D06130
Also called: Tiazofurine (INN)

Classification:
- Anatomical Therapeutic Chemical (ATC) classification > L ANTINEOPLASTIC AND IMMUNOMODULATING AGENTS > L01 ANTINEOPLASTIC AGENTS > L01X OTHER ANTINEOPLASTIC AGENTS > L01XX Other antineoplastic agents > L01XX18 Tiazofurine
- Target-based classification of drugs > Enzymes > Oxidoreductases (EC1) > Dehydrogenases > IMPDH

Comment:
- Same as: C22196
- ATC code: L01XX18

Cross-references:
- CAS: 60084-10-8
- PubChem: 47207788
- ChEBI: 90239
- PDB-CCD: TIZ[PDBj]
- LigandBox: D06130
- J-GLOBAL: J33.073F
